NADH-ubiquinone oxidoreductase chain 4L (gene ND4L, UniProt Q7JAS8, BMDBP00317)

Organism: Bos taurus
Type: enzyme
General function: Involved in NADH dehydrogenase (ubiquinone) activity
Specific function: Core subunit of the mitochondrial membrane respiratory chain NADH dehydrogenase (Complex I) that is believed to belong to the minimal assembly required for catalysis. Complex I functions in the transfer of electrons from NADH to the respiratory chain. The immediate electron acceptor for the enzyme is believed to be ubiquinone.

Associated metabolites:
Ubiquinol; QH2; NADH; Ubiquinone; Ubiquinol-6